Pathway figure: Representative result pathway for query glucose → IMP
Paper: Inferring branching pathways in genome-scale metabolic networks. Esa Pitkänen, et al. BMC Syst Biol. 2009;3:103-103. PMC2791103, F17

Caption: Representative result pathway for query glucose → IMP. A representative result pathway for the query glucose → IMP which utilizes reactions commonly used in other result pathways. Glucose and IMP are color-coded green and yellow, respectively.
